COX4I2 (cytochrome c oxidase subunit IV isoform 2 (lung))
Signalling relations curated in SPIKE. Organism: Homo sapiens.

Member of: Cox IV* (family)
Upstream: MYC inhibits (-) COX4I2 by transcription regulation. MYC putative target genes [Zeller 2006, PMID 17093053]
Interacts with: TMBIM4 (IP) [PMID 17353931]; IKBKE (IP) [PMID 17353931]